MNXR120247: 3-hydroxyacyl-[acyl-carrier-protein] dehydratase

Reaction: a (2E,9Z)-octadeca-2,9-dienoyl-[acp] (MNXM147901) + H2O (WATER) = a (3R,9Z)-3-hydroxy-octadec-9-enoyl-[acp] (MNXM147904)
Mass and charge balanced.
Compounds:
- a (2E,9Z)-octadeca-2,9-dienoyl-[acp] (MNXM147901; metacycM:2E-9Z-octadeca-2-9-dienoyl-ACPs), C32H55N3O9PS*2, charge -1, SMILES [*]N[C@@H](COP(=O)([O-])OCC(C)(C)[C@@H](O)C(=O)NCCC(=O)NCCSC(=O)/C=C/CCCCC/C=C\CCCCCCCC)C([*])=O
- H2O (WATER; mnx:WATER), H2O, charge 0, SMILES [H]O[H]
- a (3R,9Z)-3-hydroxy-octadec-9-enoyl-[acp] (MNXM147904; metacycM:3R-9Z-3-hydroxy-octadec-9-enoyl-ACPs), C32H57N3O10PS*2, charge -1, SMILES [*]N[C@@H](COP(=O)([O-])OCC(C)(C)[C@@H](O)C(=O)NCCC(=O)NCCSC(=O)C[C@H](O)CCCCC/C=C\CCCCCCCC)C([*])=O
EC numbers: 4.2.1.59 (3-hydroxyacyl-[acyl-carrier-protein] dehydratase)

The same reaction in each source database:
- MetaCyc RXN-16627: a (3R,9Z)-3-hydroxy-octadec-9-enoyl-[acp] => a (2E,9Z)-octadeca-2,9-dienoyl-[acp] + H2O
- ModelSEED rxn46825: 3R-9Z-3-hydroxy-octadec-9-enoyl-ACPs = H2O + 2E-9Z-octadeca-2-9-dienoyl-ACPs
